Caption: The mGluR5 / APP Signaling Nexus: The feedback regulation between mGluR5 and APP/Aβ is complex and complicated by the involvement of FMRP and PrPC. APP synthesis is regulated through a FMRP- and mGluR5-dependent signaling pathway []. The phosphorylation status of FMRP regulates its association with actively translating polyribosomes []. The generation of APP provides template for cleavage of α-, β- and γ-secretases to produce a multitude of APP metabolites, which have varied functions at the synapse []. One of those metabolites, A β, associates with PrPC, which acts as a bridge between mGluR5 and A β to form a complex that modulates neuronal signaling [–]. The potential role of PrPC in FXS has not been studied. Moving forward, it will be important to explore the temporal and spatial expression and function of APP, APP metabolites, APP secretases, PrPC, mGluR5 and FMRP in control and FXS models.
Paper: Fragile X and APP: A Decade in Review, A Vision for the Future. Cara J. Westmark. Mol Neurobiol. ;56(6):3904-3921. PMC6421119, F2
Pathway figure: MGluR5 / APP Signaling Nexus: The feedback regulation between mGluR5 and APP/AB is complex and complicated by the involvement of FMRP and PrPC
